FBL
Organism: Homo sapiens

Complexes listed under this subunit:
FBL x2 [PDB; PDB:7se8, PDB:7se9, PDB:7sec]
HT_SC_Cluster124: FBLL1, DKC1, FBL, NOP10, NHP2, GAR1 [Compleat]
FIB-associated protein complex: PRMT5, FBL, C1QBP, TUBA1A, PRMT1, TUBB1 [CORUM, Compleat; PMID 14583623]